Pathway figure: Etomidate on the Steroidogenesis of Rat Immature Leydig Cells
Paper: Effects of Etomidate on the Steroidogenesis of Rat Immature Leydig Cells. Hua-Cheng Liu, et al. PLoS One. 2015;10(11):e0139311. PMC4640886, F1
Possible Homo sapiens genes, matched automatically to the figure's text: LHCGR, SCARB1, STAR, CYP11A1, CYP17A1, HSD17B3, HSD3B1, SRD5A1
Possible Mus musculus genes, matched automatically to the figure's text: Lhcgr, Scarb1, Star, Cyp11a1, Cyp17a1, Hsd17b3, Hsd3b1, Srd5a1

Caption: Cholesterol is transported into Leydig cells via lipoprotein (LP)-receptor (SCARB1). When LH binds to luteinizing hormone receptor (LHCGR) to induce LHCGR-complex interaction leading to cAMP cascade, the latter activates protein kinase A, which induces the expression of steroidogenic acute regulatory protein (STAR). STAR is the rate-limiting step to transport intracellular cholesterol into mitochondrial inner membrane. P450 cholesterol side chain cleavage enzyme (CYP11A1); 3β-hydroxysteroid dehydrogenase 1 (HSD3B1); 17α-hydroxylase/C17,20-lyase (CYP17A1); 17β-hydroxysteroid dehydrogenase 3 (HSD17B3); 5α-reductase 1 (SRD5A1); 3α-hydroxysteroid dehydrogenase (HSD3A).
